# Pulmonary alveolar type I cells
Organism: Homo sapiens
Source: PanglaoDB, cell type

Members (36):
1. AGER, AKAP5, AQP3, AQP5, CCN2, CLDN18, CLIC5, COL4A3, COL4A4, CRLF1, CYP4B1, EGFL6, EMP2, FSTL3, GPRC5A, GRAMD2A, HOPX, ICAM1, IGFBP6, KRT7, MEX3B, MMP11, P12791, P2RX7, PDPN, PXDC1, RADIL, RTKN2, SCNN1A, SCNN1B, SCNN1G, SEC14L3, SEMA3B, SEMA3E, SMARCA1, VEGFA